Causal activity model. Organism: Drosophila melanogaster.

1. ubiquitin-like ligase-substrate adaptor activity, enabled by ntc [author statement supported by traceable reference: PMID 37535686]
   part of: protein ubiquitination (part of positive regulation of mitophagy) [PMID 37535686]
2. cysteine-type deubiquitinase activity, enabled by Usp30 [author statement supported by traceable reference: PMID 37535686]
   part of: negative regulation of mitophagy [PMID 37535686]

Gene products: Usp30, ntc

Model: FBXO7/ntc and USP30 antagonistically set the ubiquitination threshold for basal mitophagy and provide a target for Pink1 phosphorylation in vivo. PMID:37535686. (D.mel)